Organism: Homo sapiens
Category: Metabolite Pathway / Metabolic

## Description
Phosphatidylcholines (PC) are a class of phospholipids that incorporate a phosphocholine headgroup into a diacylglycerol backbone. They are the most abundant phospholipid in eukaryotic cell membranes and has both structural and signalling roles. In eukaryotes, there exist two phosphatidylcholine biosynthesis pathways: the Kennedy pathway and the methylation pathway. The Kennedy pathway begins with the direct phosphorylation of free choline into phosphocholine followed by conversion into CDP-choline and subsequently phosphatidylcholine. It is the major synthesis route in animals. The methylation pathway involves the 3 successive methylations of phosphatidylethanolamine to form phosphatidylcholine. The first reaction of the Kennedy pathway involves the cytosol-localized enzyme choline/ethanolamine kinase catalyzing the conversion of choline into phosphocholine. Second, choline-phosphate cytidylyltransferase, localized to the endoplasmic reticulum membrane, catalyzes the conversion of phosphocholine to CDP-choline. Last, choline/ethanolaminephosphotransferase catalyzes phosphatidylcholine biosynthesis from CDP-choline. It requires either magnesium or manganese ions as cofactors. A parallel Kennedy pathway forms phosphatidylethanolamine from ethanolamine - the only difference being a different enzyme, ethanolamine-phosphate cytidylyltransferase, catalyzing the second step. Phosphatidylethanolamine is also synthesized from phosphatidylserine in the mitochondrial membrane by phosphatidylserine decarboxylase. Phosphatidylethanolamine funnels into the methylation pathway in which phosphatidylethanolamine N-methyltransferase (PEMT) then catalyzes three sequential N-methylation steps to convert phosphatidylethanolamine to phosphatidylcholine. PEMT uses S-adenosyl-L-methionine as a methyl donor.

## Proteins
Phosphatidylethanolamine N-methyltransferase (PEMT, Q9UBM1); Phosphatidylserine decarboxylase proenzyme (PISD, Q9UG56); Ethanolamine-phosphate cytidylyltransferase (PCYT2, Q99447); Choline/ethanolaminephosphotransferase 1 (CEPT1, Q9Y6K0); Choline kinase alpha (CHKA, P35790); Choline-phosphate cytidylyltransferase A (PCYT1A, P49585)

## Metabolites
Adenosine diphosphate; Adenosine triphosphate; CDP-Choline; CDP-Ethanolamine; Carbon dioxide; Choline; Cytidine monophosphate; Cytidine triphosphate; DG(11D3/11M3/0:0); Ethanolamine; Hydrogen Ion; O-Phosphoethanolamine; PC(11D3/11M3); PE(11D3/11M3); PE-NMe(11D3/11M3); PE-NMe2(11D3/11M3); PS(11D3/11M3); Phosphorylcholine; Pyrophosphate; S-Adenosylhomocysteine; S-Adenosylmethionine

## Reactions
1. Ethanolamine + Adenosine triphosphate => Adenosine diphosphate + Hydrogen Ion + O-Phosphoethanolamine; catalyst: Choline kinase alpha (CHKA); EC 2.7.1.82
2. Cytidine triphosphate + O-Phosphoethanolamine => CDP-Ethanolamine + Pyrophosphate; catalyst: Ethanolamine-phosphate cytidylyltransferase (PCYT2); EC 2.7.7.14
3. CDP-Ethanolamine + DG(11D3/11M3/0:0) => Cytidine monophosphate + PE(11D3/11M3); catalyst: Choline/ethanolaminephosphotransferase 1 (CEPT1)
4. S-Adenosylmethionine + PE(11D3/11M3) => S-Adenosylhomocysteine + PE-NMe(11D3/11M3); catalyst: Phosphatidylethanolamine N-methyltransferase (PEMT)
5. PE-NMe(11D3/11M3) + S-Adenosylmethionine => S-Adenosylhomocysteine + PE-NMe2(11D3/11M3); catalyst: Phosphatidylethanolamine N-methyltransferase (PEMT); EC 2.1.1.71
6. PE-NMe2(11D3/11M3) + S-Adenosylmethionine => S-Adenosylhomocysteine + PC(11D3/11M3); catalyst: Phosphatidylethanolamine N-methyltransferase (PEMT); EC 2.1.1.71
7. Choline + Adenosine triphosphate => Adenosine diphosphate + Phosphorylcholine; catalyst: Choline kinase alpha (CHKA)
8. Cytidine triphosphate + Phosphorylcholine => CDP-Choline + Pyrophosphate; catalyst: Choline-phosphate cytidylyltransferase A (PCYT1A); EC 2.7.7.15
9. CDP-Choline + DG(11D3/11M3/0:0) => Cytidine monophosphate + PC(11D3/11M3) + Hydrogen Ion; catalyst: Choline/ethanolaminephosphotransferase 1 (CEPT1)
10. PS(11D3/11M3) => Carbon dioxide + PE(11D3/11M3); catalyst: Phosphatidylserine decarboxylase proenzyme (PISD)

## References
PMID 19915674, PMID 22791820, PMID 10893425, PMID 24387990, PMID 24387991, PMID 7918629, PMID 9083101, PMID 14702039

Pathway: Phosphatidylcholine Biosynthesis PC(11D3/11M3) (SMP0030246, PW031128)